One subsystem of OptFlux repository model iMH805_775, a genome-scale metabolic model of Saccharomyces cerevisiae: 13 reactions.

- Glycine + H+ + Succinyl-CoA <-> 5-Amino-4-oxopentanoate + CO2 + CoA in the mitochondrion. 5-aminolevulinate synthase (EC 2.3.1.37), no gene assigned.
- 2 5-Amino-4-oxopentanoate <-> H+ + 2 H2O + Porphobilinogen in the cytoplasm. porphobilinogen synthase (EC 4.2.1.24), no gene assigned.
- H2O + 4 Porphobilinogen <-> Hydroxymethylbilane + 4 Ammonium in the cytoplasm. hydroxymethylbilane synthase (EC 2.5.1.61), no gene assigned.
- Hydroxymethylbilane <-> H2O + Uroporphyrinogen III in the cytoplasm. uroporphyrinogen-III synthase (EC 4.2.1.75), no gene assigned.
- 2 S-Adenosyl-L-methionine + Uroporphyrinogen III <-> 2 S-Adenosyl-L-homocysteine + dihydrosirohydrochlorin + H+ in the cytoplasm. uroporphyrinogen methyltransferase (EC 2.1.1.107), no gene assigned.
- dihydrosirohydrochlorin + NADP+ <-> H+ + NADPH + sirohydrochlorin in the cytoplasm. sirohydrochlorin dehydrogenase (EC 1.3.1.76), no gene assigned. PMID 11980703.
- Fe2+ + sirohydrochlorin <-> 3 H+ + Siroheme in the cytoplasm. sirohydrochlorin ferrochetalase (EC 1.3.1.76), no gene assigned. PMID 11980703.
- 4 H+ + Uroporphyrinogen III <-> 4 CO2 + Coproporphyrinogen III in the cytoplasm. uroporphyrinogen decarboxylase (uroporphyrinogen III) (EC 4.1.1.37), no gene assigned.
- Coproporphyrinogen III + 2 H+ + O2 <-> 2 CO2 + 2 H2O + Protoporphyrinogen IX in the cytoplasm. coproporphyrinogen oxidase (O2 required) (EC 1.3.3.3), no gene assigned.
- 3 O2 + 2 Protoporphyrinogen IX <-> 6 H2O + 2 Protoporphyrin in the mitochondrion. protoporphyrinogen oxidase, mitochondrial (EC 1.3.3.4), no gene assigned.
- Fe2+ + Protoporphyrin <-> 2 H+ + Protoheme in the mitochondrion. Ferrochelatase, mitochondrial (EC 4.99.1.1), no gene assigned.
- Farnesyl diphosphate + H2O + Protoheme <-> Heme O + Diphosphate in the mitochondrion. Heme O synthase, mitochondrial, no gene assigned. PMID 11788607.
- Heme O + NADH + O2 <-> H2O + Heme A + NAD+ in the mitochondrion. Heme O monooxygenase, mitochondrial, no gene assigned. PMID 11788607.

Subsystem: Porphyrin and Chlorophyll Metabolism